MNXR152210: Murein L,D-endopeptidase (murein3px3p) (periplasm)

Reaction: 4 H(+) (MNXM1) + Two linked disacharide tripeptide murein units (uncrosslinked, middle of chain) (MNXM741021) = two disacharide linked murein units, tripeptide crosslinked tripeptide (A2pm->A2pm) (middle of chain) (MNXM88342) + H2O (WATER)
Mass and charge balanced.
Compounds:
- H(+) (MNXM1; mnx:PROTON), H, charge 1, SMILES [H+]
- Two linked disacharide tripeptide murein units (uncrosslinked, middle of chain) (MNXM741021; biggM:murein3p3p), C68H104N12O38, charge -4, SMILES CC(=O)NC1=COC(CO)C(OC2OC(CO)C(OC3OC(CO)C(OC4OC(CO)C(O)C(O)C4NC(C)=O)C(OC(C)C(=O)NC(C)C(=O)NC(CCC(=O)[O-])C(=O)NC(CCCC([NH3+])C(=O)[O-])C(=O)[O-])C3NC(C)=O)C(O)C2NC(C)=O)C1OC(C)C(=O)NC(C)C(=O)NC(CCC(=O)[O-])C(=O)NC(CCCC([NH3+])C(=O)[O-])C(=O)[O-]
- two disacharide linked murein units, tripeptide crosslinked tripeptide (A2pm->A2pm) (middle of chain) (MNXM88342; metacycM:CPD0-2277), C68H106N12O37, charge 0, SMILES CC(=O)NC1=COC(CO)C2OC3OC(CO)C(OC4OC(CO)C(OC5OC(CO)C(O)C(O)C5NC(C)=O)C(OC(C)C(=O)NC(C)C(=O)NC(CCC(=O)O)C(=O)NC(CCCC(N)C(=O)O)C(=O)NC(C(=O)O)CCCC(C(=O)O)NC(=O)C(CCC(=O)O)NC(=O)C(C)NC(=O)C(C)OC12)C4NC(C)=O)C(O)C3NC(C)=O
- H2O (WATER; mnx:WATER), H2O, charge 0, SMILES [H]O[H]

The same reaction in each source database:
- BiGG MLDEP1pp (Murein L,D-endopeptidase (murein3px3p) (periplasm)): Two linked disacharide tripeptide murein units (uncrosslinked, middle of chain) = H2O H2O + Two disacharide linked murein units, tripeptide crosslinked tripeptide (A2pm->A2pm) (middle of chain)
